Reaction catalysed:
- [translation elongation factor 2] + ATP = [translation elongation factor 2]-phosphate + ADP + H(+)
Rhea reactions: [translation elongation factor 2] + ATP = [translation elongation factor 2]-phosphate + ADP + H(+) (RHEA:21436)

Swiss-Prot proteins (4 in 4 organisms):
- Caenorhabditis elegans: efk-1 (O01991)
- Homo sapiens (Human): EEF2K (O00418)
- Mus musculus (Mouse): Eef2k (O08796)
- Rattus norvegicus (Rat): Eef2k (P70531)

This is EC 2.7.11.20, [elongation factor 2] kinase.
Other names: Ca/CaM-kinase III; calmodulin-dependent protein kinase III; CaM kinase III; eEF2K; eEF2 kinase; EF2K
Class: Transferases (EC 2.-.-.-) > Transferring phosphorus-containing groups (EC 2.7.-.-) > Protein-serine/threonine kinases (EC 2.7.11.-)
Comments:
- Requires calmodulin for activity.
- Can also be phosphorylated by the catalytic subunit of EC 2.7.11.11.
- Elongation factor 2 is phosphorylated in several cell types in response to various growth factors, hormones and other stimuli that raise intracellular Ca(2+).
